Ferric derisomaltose Drug Metabolism (SMP0130541)

Organism: Homo sapiens
Category: Metabolite Pathway / Metabolic

Proteins
Solute carrier organic anion transporter family member 1B1 (SLCO1B1, Q9Y6L6)

Compounds and other labels in the diagram
Liver

Summary
Ferric derisomaltose is a drug that is not metabolized by the human body as determined by current research and biotransformer analysis. Ferric derisomaltose passes through the liver and is then excreted from the body mainly through the kidney.

References
PMID 29126136, PMID 10358072, PMID 10601278, PMID 10644574